Curated chemical-gene interactions, Comparative Toxicogenomics Database
Organism: Chlorocebus aethiops

Effects on cell and tissue processes:
- the compound inhibits the reaction [Zearalenone results in increased apoptotic DNA fragmentation], in Kidney, Vero Cells (PMID 14580790)
- the compound inhibits the reaction [Zearalenone results in increased apoptotic process], in Kidney, Vero Cells (PMID 14580790)

Compound: Vitamin E (MeSH D014810)
